An enzyme class
Reactions measured:
- Acetyl-CoA + L-cysteine-S-conjugate <-> Coenzyme A + S-Substituted N-acetyl-L-cysteine
- Acetyl-CoA + R-S-Alanine <-> Coenzyme A + Mercapturonate

EC 2.3.1.80, cysteine-S-conjugate N-acetyltransferase (SABIO-RK enzyme)
Other names: acetyl-CoA:S-substituted L-cysteine N-acetyltransferase
Class: Transferases > Acyltransferases > Acyltransferases